MNXR155505: Diacylglycerol acylhydrolase (16:1(9Z)/18:2(9Z,12Z))

Reaction: 1,2-Diacyl-sn-glycerol(16:1(9Z)/18:2(9Z,12Z)) (MNXM1091525) + H2O (WATER) = 1-acylglycerol (16:1(9Z)) (MNXM1093333) + (9Z,12Z)-octadecadienoate (MNXM1108069)
Not balanced or not checked.
Compounds:
- 1,2-Diacyl-sn-glycerol(16:1(9Z)/18:2(9Z,12Z)) (MNXM1091525; biggM:12dgr1619Z182n6)
- H2O (WATER; mnx:WATER), H2O, charge 0, SMILES [H]O[H]
- 1-acylglycerol (16:1(9Z)) (MNXM1093333; biggM:mag1619Z)
- (9Z,12Z)-octadecadienoate (MNXM1108069; chebi:30245), C18H31O2, charge -1, SMILES CCCCC/C=C\C/C=C\CCCCCCCC(=O)[O-]

The same reaction in each source database:
- BiGG DAGAH_HDE_LNA_c (Diacylglycerol acylhydrolase (16:1(9Z)/18:2(9Z,12Z))): H+ + Linoleic acid (all cis C18:2) n-6 + 1-acylglycerol (16:1(9Z)) = H2O H2O + 1,2-Diacyl-sn-glycerol(16:1(9Z)/18:2(9Z,12Z))
